Pathway figure: Kynurenine pathway activation in inflammatory conditions
Paper: Brain Kynurenine and BH4 Pathways: Relevance to the Pathophysiology and Treatment of Inflammation-Driven Depressive Symptoms. Sylvie Vancassel, et al. Front Neurosci. 2018;12:499. PMC6095005, F1
Text mining of the figure suggests these Homo sapiens genes: GRIN2B, KMO, TSTD1, GRIN2A, KYNU, GRIN1, GRIN2C, GRIN3B, IDO1, GRIN3A, GRIN2D

Caption: Kynurenine pathway activation in inflammatory conditions. The enzymatic activity of the indoleamine 2,3-dioxygenase (IDO) is increased by inflammatory cytokines in activated monocytes, macrophages and brain microglia in inflammatory conditions. The essential amino acid tryptophan is therefore used for the synthesis of kynurenine, and this at the expense of the synthesis of the monoamine serotonin that directly depends on the availability of its precursor and limiting factor tryptophan. IDO activation might therefore impair serotonin neurotransmission. Kynurenine is then used to produce different neuroactive glutamatergic metabolites, including kynurenic acid, which is neuroprotective by acting on both glutamatergic NMDA and α7-nicotinic acetylcholine (α7-nAChR) receptors, and 3-hydroxykynurenine and quinolinic acid that are rather neurotoxic by promoting oxidative stress and/or activating NMDA receptors. As the activity of the kynurenine monooxygenase (KMO) that synthesizes 3-hydroxykynurenine is increased in activated microglia by inflammatory cytokines, increased production of kynurenine is ultimately associated with skewing of the kynurenine metabolic balance toward increased neurotoxicity. By impairing serotonin neurotransmission and promoting neuronal damages, cytokine-induced kynurenine pathway activation can therefore contribute to the development of inflammation-driven depressive symptoms. TrypOH, tryptophan hydroxylase; KAT, kynurenine aminotransferase; KYNU, kynureninase; 3-HAO, 3-hydroxyanthranilic acid oxygenase.
